Reaction: phosphate [side 1] = phosphate [side 2]
Mass and charge balanced. Transport between compartments.
Compounds:
- phosphate (MNXM9; chebi:43474), HO4P, charge -2, SMILES [H]OP(=O)([O-])[O-]

The same reaction in each source database:
- BiGG: Phosphate [model boundary] = Phosphate [extracellular]
- BiGG: Phosphate [mitochondrion] = Phosphate [cytosol]
- BiGG: Phosphate [extracellular] = Phosphate [cytosol]
- BiGG: Phosphate [cytosol] = Phosphate [endoplasmic reticulum]
- BiGG: Phosphate [periplasm] = Phosphate [extracellular]
- BiGG: Phosphate [cytosol] = Phosphate [Golgi]
- BiGG: Phosphate [cytosol] = Phosphate [nucleus]
- BiGG: Phosphate [periplasm] = Phosphate [cytosol]
- BiGG: Phosphate [peroxisome] = Phosphate [cytosol]
- BiGG: Phosphate [cytosol] = Phosphate [lysosome]
- MetaCyc: phosphate [inside] => phosphate [outside]
- Rhea: phosphate(in) = phosphate(out)
- SABIO-RK: Phosphate [inside] <=> Phosphate [outside]
- ModelSEED: Phosphate [inside] = Phosphate [outside]
- VMH: hydrogenphosphate [endoplasmic reticulum] => hydrogenphosphate [cytosol]
- VMH: hydrogenphosphate [extracellular] => hydrogenphosphate [periplasm]
- VMH: hydrogenphosphate [Golgi] => hydrogenphosphate [cytosol]
- VMH: hydrogenphosphate [nucleus] => hydrogenphosphate [cytosol]
- VMH: hydrogenphosphate [cytosol] => hydrogenphosphate [peroxisome]
- VMH: hydrogenphosphate [lysosome] => hydrogenphosphate [cytosol]
- VMH: hydrogenphosphate [cytosol] => hydrogenphosphate [extracellular]

Names: Phosphate exchange; Phosphate carrier, mitochondrial; Inorganic phosphate exchange, diffusion; Phosphate transport, endoplasmic reticulum; Phosphate transport via diffusion (extracellular to periplasm); Phosphate transport, Golgi apparatus; Phosphate transport, nuclear; Phosphate export via facillated diffusion (periplasm); Phosphate transporter, peroxisome; Facilitated diffusion; phosphate transport via diffusion (extracellular to periplasm); EX_pi_e; JM_Cre_594; PItex; R_TCP10; TRANS-RXN0-470.cp; TRANS-RXNBWI-115380.cm; Transport of glyceraldehyde-3-phosphate; Transport of triose phosphate; phosphate carrier protein 2; phosphate transport; phosphate transport via diffusion; TRANS-RXN-209.ce; TR_met1079_c_g; TR_met1079_c_x; TR_met1079_c_r; TR_met1079_c_v; phosphate transport, nuclear; R_PItn

Source identifiers: BiGG EX_pi_e, BiGG PIcm, BiGG PIt, BiGG PIter, BiGG PItex, BiGG PItg, BiGG PItn, BiGG PItpp, BiGG PItx, BiGG r1150, MetaCyc TRANS-RXN0-470, Rhea 32823, SABIO-RK 10985, ModelSEED rxn09121, ModelSEED rxn10838, ModelSEED rxn13178, ModelSEED rxn29213, ModelSEED rxn31170, ModelSEED rxn33113, ModelSEED rxn33118, ModelSEED rxn33124, ModelSEED rxn33125, ModelSEED rxn34544, VMH PIter, VMH PItex, VMH PItg, VMH PItn, VMH PItx, VMH r1150, VMH r1423
MetaNetX MNXR146072
